(5Z)-dodecenoate biosynthesis II (MetaCyc pathway; reactions matched in BKMS-react)

- trans-2-decenoyl-[acyl-carrier protein] isomerase (EC 5.3.3.14) [Escherichia coli K-12 fabA]: a trans-dec-2-enoyl-[acyl-carrier protein] = a cis-dec-3-enoyl-[acyl-carrier protein]
   note: natural substrates
   ids: KEGG R07639; MetaCyc 5.3.3.14-RXN; BRENDA BR48706
- acyl-CoA oxidase (EC 1.3.3.6) [Homo sapiens ACOX1, ACOX2, ACOX3; Mus musculus Acox1, Acox2, Acox3; Saccharomyces cerevisiae S288C POX1; Arabidopsis thaliana ACX1.2, ACX3.2, ACX1, ACX2, ACX3, ACX4, At3g06690]: decanoyl-[acp] + dioxygen = (2E)-dec-2-enoyl-[acp] + hydrogen peroxide
   note: natural substrates
   ids: MetaCyc RXN-18461
- beta-ketoacyl-[acyl-carrier-protein] synthase II (EC 2.3.1.179) [Escherichia coli K-12 fabF; Bacillus subtilis subsp. subtilis str. 168 fabF]; beta-ketoacyl-[acyl-carrier-protein] synthase I (EC 2.3.1.41) [Homo sapiens FASN, OXSM; Mus musculus Fasn, Oxsm; Saccharomyces cerevisiae S288C CEM1, FAS2; Escherichia coli K-12 fabB; Arabidopsis thaliana KAS1, KAS2, KAS]: (3Z)-dec-3-enoyl-[acp] + malonyl-[acp] + H+ = (5Z)-3-oxododec-5-enoyl-[acp] + soluble [acyl-carrier protein] + CO2
   note: natural substrates, generic, protein
   ids: MetaCyc RXN0-2141
- 3-oxoacyl-[acyl-carrier-protein] reductase (EC 1.1.1.100) [Homo sapiens CBR4, FASN; Mus musculus Cbr4, Fasn; Saccharomyces cerevisiae S288C OAR1, FAS2; Escherichia coli K-12 fabG; Arabidopsis thaliana At1g24360; Bacillus subtilis subsp. subtilis str. 168 fabG]: (3R,5Z)-3-hydroxydodec-5-enoyl-[acp] + NADP+ = (5Z)-3-oxododec-5-enoyl-[acp] + NADPH + H+
   note: natural substrates
   ids: MetaCyc RXN0-2142
- 3-hydroxyacyl-[acyl-carrier-protein] dehydratase (EC 4.2.1.59) [Homo sapiens FASN, HTD2; Mus musculus Fasn; Saccharomyces cerevisiae S288C FAS1; Escherichia coli K-12 fabA, fabZ; Arabidopsis thaliana MTHD; Bacillus subtilis subsp. subtilis str. 168 fabZ]: (3R,5Z)-3-hydroxydodec-5-enoyl-[acp] = H2O + (2E,5Z)-dodeca-3,5-dienoyl-[acp]
   note: natural substrates
   ids: MetaCyc RXN0-2144
- enoyl-[acyl-carrier-protein] reductase (NADH) (EC 1.3.1.9) [Saccharomyces cerevisiae S288C FAS1; Escherichia coli K-12 fabI; Arabidopsis thaliana MOD1; Bacillus subtilis subsp. subtilis str. 168 fabI]: NAD+ + (5Z)-dodec-5-enoyl-[acp] = (2E,5Z)-dodeca-3,5-dienoyl-[acp] + NADH + H+
   note: natural substrates
   ids: MetaCyc RXN0-2145
Gene names in square brackets are Swiss-Prot proteins with that EC number.